MNXR142646: R group artificial flux

Reaction: 8 octadecanoyl-CoA [side 1] + CoA [side 2] = 9 R group 3 Coenzyme A [side 1]
Not balanced or not checked. Transport between compartments.
Compounds:
- octadecanoyl-CoA (MNXM1104352; chebi:57394), C39H66N7O17P3S, charge -4, SMILES CCCCCCCCCCCCCCCCCC(=O)SCCNC(=O)CCNC(=O)[C@H](O)C(C)(C)COP(=O)([O-])OP(=O)([O-])OC[C@H]1O[C@@H](N2C=NC3=C2N=CN=C3N)[C@H](O)[C@@H]1OP(=O)([O-])[O-]
- CoA (MNXM727276; chebi:57287), C21H32N7O16P3S, charge -4, SMILES CC(C)(COP(=O)([O-])OP(=O)([O-])OC[C@H]1O[C@@H](N2C=NC3=C2N=CN=C3N)[C@H](O)[C@@H]1OP(=O)([O-])[O-])[C@@H](O)C(=O)NCCC(=O)NCCS
- R group 3 Coenzyme A (MNXM162992; biggM:R3coa_cho)

The same reaction in each source database:
- BiGG ARTFR31_cho (R group artificial flux): 1.125 R group 3 Coenzyme A [cytosol] = Stearoyl-CoA (n-C18:0CoA) [cytosol] + 0.125 Coenzyme A [mitochondrion]
